Regulon: BmrR regulon
Species: Bacillus licheniformis DSM 13
Database: RegPrecise 3
Biological process: Multidrug resistance
Regulator family: MerR
Regulator locus tag: BLi02784
Regulog: BmrR - Bacillales
Regulator type: Transcription factor
Regulation mode: activator
Size: 1 genes in 1 operons
Method: comparative genomics reconstruction; positions are relative to the first gene's start codon

Regulated operons:
- BLi02783. Site: GACCCTATAGTTGCTATAGGGTT at -257 (score 7.2). Genes: BLi02783: Flavoredoxin.
